Target: Mineralocorticoid receptor
Class: nuclear hormone receptor
Family: 3C. 3-Ketosteroid receptors
Genes: human NR3C2; mouse Nr3c2; rat Nr3c2

Ligands:
1. Endogenous: cortisol (agonist; pIC50 9.8-9.9; human; PMID 8282004, 10611474)
2. Endogenous: progesterone (antagonist, non-selective; pIC50 11.0; human; PMID 8282004)
3. Endogenous: aldosterone (agonist, selective; pIC50 9.8-10.0; human; PMID 8282004, 10611474)
4. Endogenous: corticosterone (agonist; human)
5. Endogenous: deoxycorticosterone (agonist, selective; pIC50 11.0; human; PMID 8282004)
6. Approved drug: budesonide (agonist, non-selective; pEC50 7.8; human; PMID 28937774)
7. Approved drug: dexamethasone (agonist, non-selective; pIC50 9.0; human; PMID 8282004, 10611474)
8. Approved drug: fludrocortisone (agonist, selective; pIC50 9.9; human; PMID 8282004)
9. Approved drug: fluticasone propionate (agonist, non-selective; pEC50 6.8; human; PMID 28937774)
10. Approved drug: prednisolone (agonist; pIC50 8.0; human; PMID 29424542)
11. Approved drug: prednisolone (agonist; pKi 7.4; human; PMID 11520196)
12. Approved drug: canrenone (antagonist; human)
13. Approved drug: drospirenone (antagonist; human; PMID 1493716)
14. Approved drug: eplerenone (antagonist, selective; pKi 6.9; human; PMID 18038968)
15. Approved drug: eplerenone (antagonist; pIC50 6.4; human)
16. Approved drug: esaxerenone (antagonist, selective; pIC50 8.6; human; PMID 22866979, 29688582)
17. Approved drug: finerenone (antagonist, selective; pIC50 7.7; human; PMID 22791416)
18. Approved drug: nimodipine (antagonist, non-selective; pIC50 6.8; human; inhibition of aldosterone-induced luciferase activity in a reporter system driven by the mineralocorticoid receptor ligand binding domain; PMID 18250364)
19. Approved drug: spironolactone (antagonist; pKi 8.6; human; PMID 18038968)
20. AZD9567 (agonist; pIC50 4.4; human; PMID 29424542)
21. [3H] corticosterone (agonist; human; PMID 27535620)
22. [3H] cortisol (agonist; human; PMID 27535620)
23. [3H]aldosterone (agonist, selective; pKd 9.4-9.5; rat; PMID 6320679, 16188378)
24. [3H]aldosterone (agonist; human; PMID 966452)
25. benzodrocortisone (agonist, non-selective; human)
26. PF-03882845 (antagonist, selective; pIC50 8.0; human; PMID 24738581)
27. RU28318 (antagonist, selective; human)
28. ZK112993 (antagonist, selective; human)
29. apararenone (antagonist; pKi 7.0; human; PMID 35652647)
30. balcinrenone (antagonist, selective; pIC50 6.4; human; PMID 30596500)
31. ocedurenone (antagonist, selective; pIC50 8.6; human)
32. onapristone (antagonist, selective; pIC50 6.3; human; PMID 12781198)

Rank order of potency: corticosterone, cortisol, aldosterone, progesterone (Human)